Nitrazepam
KEGG compound C07487

Properties:
- Formula: C15H11N3O3
- Exact mass: 281.0800
- Mol weight: 281.27

Comment:
- Same as: D00531

Cross-references:
- CAS: 146-22-5
- PubChem: 9690
- ChEBI: 7581
- J-GLOBAL: J2.956D
